RHEA:47444: 3-oxo-(7Z-hexadecenoyl)-CoA + CoA = (5Z)-tetradecenoyl-CoA + acetyl-CoA

Left side:
- 3-oxo-(7Z-hexadecenoyl)-CoA [(7Z)-3-oxohexadecenoyl-CoA(4−)]: CHEBI:87719; formula C37H58N7O18P3S, charge -4; SMILES CCCCCCCC/C=C\CCCC(=O)CC(=O)SCCNC(=O)CCNC(=O)[C@H](O)C(C)(C)COP(=O)([O-])OP(=O)([O-])OC[C@H]1O[C@@H](n2cnc3c(N)ncnc32)[C@H](O)[C@@H]1OP(=O)([O-])[O-]
- CoA [coenzyme A(4−)]: CHEBI:57287; formula C21H32N7O16P3S, charge -4; SMILES CC(C)(COP(=O)([O-])OP(=O)([O-])OC[C@H]1O[C@@H](n2cnc3c(N)ncnc32)[C@H](O)[C@@H]1OP(=O)([O-])[O-])[C@@H](O)C(=O)NCCC(=O)NCCS
Right side:
- (5Z)-tetradecenoyl-CoA [(5Z)-tetradecenoyl-CoA(4−)]: CHEBI:84650; formula C35H56N7O17P3S, charge -4; SMILES CCCCCCCC/C=C\CCCC(=O)SCCNC(=O)CCNC(=O)[C@H](O)C(C)(C)COP(=O)([O-])OP(=O)([O-])OC[C@H]1O[C@@H](n2cnc3c(N)ncnc32)[C@H](O)[C@@H]1OP(=O)([O-])[O-]
- acetyl-CoA [acetyl-CoA(4−)]: CHEBI:57288; formula C23H34N7O17P3S, charge -4; SMILES CC(=O)SCCNC(=O)CCNC(=O)[C@H](O)C(C)(C)COP(=O)([O-])OP(=O)([O-])OC[C@H]1O[C@@H](n2cnc3c(N)ncnc32)[C@H](O)[C@@H]1OP(=O)([O-])[O-]
Reaction SMILES (left to right): CCCCCCCC/C=C\CCCC(=O)CC(=O)SCCNC(=O)CCNC(=O)[C@H](O)C(C)(C)COP(=O)([O-])OP(=O)([O-])OC[C@H]1O[C@@H](N2C=NC3=C2N=CN=C3N)[C@H](O)[C@@H]1OP(=O)([O-])[O-].CC(C)(COP(=O)([O-])OP(=O)([O-])OC[C@H]1O[C@@H](N2C=NC3=C2N=CN=C3N)[C@H](O)[C@@H]1OP(=O)([O-])[O-])[C@@H](O)C(=O)NCCC(=O)NCCS>>CCCCCCCC/C=C\CCCC(=O)SCCNC(=O)CCNC(=O)[C@H](O)C(C)(C)COP(=O)([O-])OP(=O)([O-])OC[C@H]1O[C@@H](N2C=NC3=C2N=CN=C3N)[C@H](O)[C@@H]1OP(=O)([O-])[O-].CC(=O)SCCNC(=O)CCNC(=O)[C@H](O)C(C)(C)COP(=O)([O-])OP(=O)([O-])OC[C@H]1O[C@@H](N2C=NC3=C2N=CN=C3N)[C@H](O)[C@@H]1OP(=O)([O-])[O-]
Status: approved, chemically balanced.
Gene Ontology function: GO:0003988 acetyl-CoA C-acyltransferase activity
Specific form of: a long-chain fatty acyl-CoA + acetyl-CoA = a long-chain 3-oxo-fatty acyl-CoA + CoA (RHEA:78899)

Enzymes curated in Swiss-Prot (11 proteins, 6 organisms):
- Bos taurus (Bovine): HADHB, Trifunctional enzyme subunit beta, mitochondrial (O46629; physiological direction left-to-right; by similarity)
- Homo sapiens (Human): ACAA1, 3-ketoacyl-CoA thiolase, peroxisomal (P09110; physiological direction left-to-right; curator inference; PMID:2882519); HADHB, Trifunctional enzyme subunit beta, mitochondrial (P55084; physiological direction left-to-right; curator inference; PMID:1550553, PMID:38372965)
- Macaca fascicularis (Crab-eating macaque) (Cynomolgus monkey): HADHB, Trifunctional enzyme subunit beta, mitochondrial (Q8HXX4; physiological direction left-to-right; by similarity)
- Mus musculus (Mouse): Acaa1b, 3-ketoacyl-CoA thiolase B, peroxisomal (Q8VCH0; physiological direction left-to-right; by similarity); Acaa1a, 3-ketoacyl-CoA thiolase A, peroxisomal (Q921H8; physiological direction left-to-right; by similarity); Hadhb, Trifunctional enzyme subunit beta, mitochondrial (Q99JY0; physiological direction left-to-right; by similarity)
- Pan troglodytes (Chimpanzee): HADHB, Trifunctional enzyme subunit beta, mitochondrial (Q5R1W7; physiological direction left-to-right; by similarity)
- Rattus norvegicus (Rat): Acaa1b, 3-ketoacyl-CoA thiolase B, peroxisomal (P07871; physiological direction left-to-right; by similarity); Acaa1a, 3-ketoacyl-CoA thiolase A, peroxisomal (P21775; physiological direction left-to-right; by similarity); Hadhb, Trifunctional enzyme subunit beta, mitochondrial (Q60587; physiological direction left-to-right; by similarity)
